Serine/threonine-protein kinase Nek2 (gene NEK2, UniProt P51955, HMDBP01340, locus 1q32.2-q41); also called HSPK 21, Never in mitosis A-related kinase 2, NimA-like protein kinase 1, NimA-related protein kinase 2

Organism: Homo sapiens
EC: 2.7.11.1
Location: Isoform 2:Cytoplasm
General function: Involved in protein kinase activity
Specific function: Protein kinase that is involved in mitotic regulation. Integral component of the mitotic spindle-assembly checkpoint which is necessary for proper chromosome segregation during metaphase-anaphase transition. Required for association of MAD2L1 to kinetochore. Phosphorylates SGOL1. May have a role at the G2-M transition. May also play a role in meiosis. Isoform 1 but not isoform 2 appears to play a role in centrosome splitting. Isoform 1 phosphorylates and activates NEK11 in G1/S-arrested cells. Isoform 2, which is not present in the nucleolus, does not
Domains: Pkinase (PF00069)

Associated metabolites:
Magnesium; Adenosine triphosphate; ADP

Gene Ontology:
Function: protein kinase activity; protein serine/threonine kinase activity; catalytic activity; transferase activity; atp binding; adenyl ribonucleotide binding; adenyl nucleotide binding; purine nucleoside binding; nucleoside binding; kinase activity; transferase activity, transferring phosphorus-containing groups; binding
Process: cellular metabolic process; metabolic process; phosphate metabolic process; phosphorus metabolic process; protein amino acid phosphorylation; phosphorylation

References:
PMID 15489334, PMID 16710414, PMID 18691976, PMID 19369195, PMID 18088087, PMID 17344846, PMID 7522034, PMID 8274451, PMID 11742531, PMID 14978040, PMID 15161910, PMID 17621308, PMID 17197699